Schematic illustration
Adipose-Derived Stem Cells Promote Proliferation and Invasion in Cervical Cancer by Targeting the HGF/c-MET Pathway. Yongning Zhai, et al. Cancer Manag Res. 2020;12:11823-11832. PMC7685249, F6

Schematic illustration. HGF is a very important cytokine derived from ADSCs by paracrine function. The interaction of ADSCs and tumor cells could promote the HGF secretion in ADSCs and tumor cells. When co-cultured with ADSCs, the HGF/c-MET pathway could be activated in cervical cancer cells, resulting in a more proliferative and invasive phenotype of cervical cancer. Once treated with c-MET siRNA to inhibit the c-MET protein expression, the tumor proliferative and invasive ability induced by ADSCs could be repressed.

Candidate Homo sapiens genes, from OCR of the figure and alias matching: MET, HGF, CD36
